Reaction: ATP + 2 H2O + 5-Oxoproline <-> ADP + Phosphate + L-Glutamate (SABIO-RK)
Pathways: Glutathione metabolism; Metabolic pathways
KEGG Reaction: R00251
MetaNetX Reaction: MNXR138674
Rhea Reaction: 10350
MetaCyc Reaction: 5-OXOPROLINASE-ATP-HYDROLYSING-RXN

Saccharomyces cerevisiae: 5-oxoprolinase (ATP-hydrolysing) (EC 3.5.2.9), OXP1 (P28273). Source: OXP1/YKL215c encodes an ATP-dependent 5-oxoprolinase in Saccharomyces cerevisiae: functional characterization, domain structure and identification of actin-like ATP-binding motifs in eukaryotic 5-oxoprolinases (PMID 20402795).
  - H2O + ATP + 5-Oxoproline => ADP + L-Glutamate + Phosphate; cofactor K+, Mg2+; rate law Michaelis-Menten; recombinant; pH 8, 37 °C; concentration(ATP) 0.005 M, concentration(5-Oxoproline) 1e-05 to 0.001 M, concentration(Mg2+) 0.01 M, Vmax 9.722e-07 mol s^-1 g^-1, concentration(unknown compound) 0.02 mg/ml, concentration(K+) 0.15 M, Km(5-Oxoproline) 0.000159 M